Pathway figure: All-Trans Retinoic Acid Attenuates Transmissible Gastroenteritis Virus-Induced Apoptosis in IPEC-J2 Cells via Inhibiting ROS-Mediated P38MAPK Signaling Pathway
Paper: All-Trans Retinoic Acid Attenuates Transmissible Gastroenteritis Virus-Induced Apoptosis in IPEC-J2 Cells via Inhibiting ROS-Mediated P38MAPK Signaling Pathway. Junning Pu, et al. Antioxidants (Basel). 2022 Feb;11(2):345. PMC8868330, F10
Possible Homo sapiens genes, matched automatically to the figure's text: BAX, BCL2, FAS

Caption: Proposed model of the protective effect of ATRA in TGEV-induced oxidative stress and apoptosis. (1) ATRA attenuated TGEV-induced oxidative stress by modulating the activities of antioxidant enzymes. (2) ATRA attenuated TGEV-induced apoptosis via inhibiting the activation of death receptor and mitochondrial-mediated apoptotic pathways, which is associated with the inhibition of ROS-mediated P38MAPK signaling pathway.
